L-asparagine biosynthesis in Pectobacterium atrosepticum (strain SCRI 1043 / ATCC BAA-672) (Erwinia carotovora subsp. atroseptica)

Class: Amino-acid biosynthesis

Sub-pathway: L-asparagine from L-aspartate (ammonia route)
Step 1 of 1: Aspartate--ammonia ligase, gene asnA (ECA0003), UniProt Q6DB95, EC 6.3.1.1
  L-aspartate + NH4(+) + ATP = L-asparagine + AMP + diphosphate + H(+) [RHEA:11372]
  Location: Cytoplasm
  Evidence for the pathway: by sequence model
